serotonin + (5Z,8Z,11Z,14Z)-eicosatetraenoyl-CoA = N-[(5Z,8Z,11Z,14Z)-eicosatetraenoyl]-serotonin + CoA + H(+)
Rhea reaction RHEA:51396

Participants:
- serotonin [serotonin(1+)]: CHEBI:350546; formula C10H13N2O, charge 1; SMILES [NH3+]CCc1c[nH]c2ccc(O)cc12
- (5Z,8Z,11Z,14Z)-eicosatetraenoyl-CoA [arachidonoyl-CoA(4−)]: CHEBI:57368; formula C41H62N7O17P3S, charge -4; SMILES CCCCC/C=C\C/C=C\C/C=C\C/C=C\CCCC(=O)SCCNC(=O)CCNC(=O)[C@H](O)C(C)(C)COP(=O)([O-])OP(=O)([O-])OC[C@H]1O[C@@H](n2cnc3c(N)ncnc32)[C@H](O)[C@@H]1OP(=O)([O-])[O-]
- N-[(5Z,8Z,11Z,14Z)-eicosatetraenoyl]-serotonin [N-arachidonoylserotonin]: CHEBI:132255; formula C30H42N2O2, charge 0; SMILES CCCCC/C=C\C/C=C\C/C=C\C/C=C\CCCC(=O)NCCc1c[nH]c2ccc(O)cc12
- CoA [coenzyme A(4−)]: CHEBI:57287; formula C21H32N7O16P3S, charge -4; SMILES CC(C)(COP(=O)([O-])OP(=O)([O-])OC[C@H]1O[C@@H](n2cnc3c(N)ncnc32)[C@H](O)[C@@H]1OP(=O)([O-])[O-])[C@@H](O)C(=O)NCCC(=O)NCCS
- H(+) [hydron]: CHEBI:15378; formula H, charge 1; SMILES [H+]
Reaction SMILES (left to right): [NH3+]CCC1=CNC2=CC=C(O)C=C12.CCCCC/C=C\C/C=C\C/C=C\C/C=C\CCCC(=O)SCCNC(=O)CCNC(=O)[C@H](O)C(C)(C)COP(=O)([O-])OP(=O)([O-])OC[C@H]1O[C@@H](N2C=NC3=C2N=CN=C3N)[C@H](O)[C@@H]1OP(=O)([O-])[O-]>>CCCCC/C=C\C/C=C\C/C=C\C/C=C\CCCC(=O)NCCC1=CNC2=C1C=C(O)C=C2.CC(C)(COP(=O)([O-])OP(=O)([O-])OC[C@H]1O[C@@H](N2C=NC3=C2N=CN=C3N)[C@H](O)[C@@H]1OP(=O)([O-])[O-])[C@@H](O)C(=O)NCCC(=O)NCCS.[H+]
Status: approved, chemically balanced.

Enzymes curated in Swiss-Prot (2 proteins, 1 organisms):
- Drosophila melanogaster (Fruit fly): speck, Arylalkylamine N-acetyltransferase 1 (Q94521; physiological direction left-to-right; experimental; PMID:25406072); AANATL2, Arylalkylamine N-acetyltransferase-like 2 (Q9VMG0; physiological direction left-to-right; experimental; PMID:24444601)

Literature: PMID:24444601
